Complement and dysbiosis in periodontal disease
Complement and dysbiosis in periodontal disease. George Hajishengallis, et al. Immunobiology. ;217(11):1111-1116. PMC3439646, F1

P. gingivalis interacts with Toll-like receptor (TLR)-2 (as part of a CD14–TLR2–TLR1 signaling complex) and with TLR4. The activation of TLR4 is suppressed by the bacterium's atypical lipopolysaccharide which acts as an antagonist. The TLR2 response is manipulated through crosstalk with other innate receptors. By means of Arg-specific cysteine proteinases that release biologically active C5a from C5, P. gingivalis activates the C5a receptor (C5aR) and induces intracellular Ca2+signaling which synergistically enhances the otherwise weak cAMP responses induced by TLR2 activation alone. Maximal cAMP induction requires the participation of CXC-chemokine receptor 4 (CXCR4), which is activated directly by the bacterium's fimbriae. The resulting activation of the cAMP-dependent protein kinase A (PKA) inactivates glycogen synthase kinase-3β (GSK3β) and inhibits the inducible nitric oxide synthase (iNOS)-dependent killing of the pathogen in macrophages. An additional pathway induced downstream of TLR2 is an inside-out signaling pathway, mediated by RAC1, phosphatidylinositol-3 kinase (PI3K) and cytohesin 1 (CYT1), which transactivates complement receptor-3 (CR3). Activated CR3 binds P. gingivalis and induces extracellular signal-regulated kinase-1/ERK2 signaling, which in turn selectively downregulates IL-12 p35 and p40 mRNA expression through suppression of interferon regulatory factor 1 (IRF1). Inhibition of bioactive IL-12, and secondarily IFNγ, leads to impaired immune clearance of P. gingivalis.From , Nature Reviews Immunology, 11, 187–200 (used by permission).

Candidate Homo sapiens genes, from OCR of the figure and alias matching: CD14, CXCR4, TLR4, RAC1, TLR1, TLR2, IRF1, GSK3B, IFNG
